MNXR114025: methyl acetate acetohydrolase

Reaction: H(+) (MNXM1) + acetate (MNXM26) + methanol (MNXM729799) = methyl acetate (MNXM61829) + H2O (WATER)
Mass and charge balanced.
Compounds:
- H(+) (MNXM1; mnx:PROTON), H, charge 1, SMILES [H+]
- acetate (MNXM26; chebi:30089), C2H3O2, charge -1, SMILES CC(=O)[O-]
- methanol (MNXM729799; chebi:17790), CH4O, charge 0, SMILES [H]OC([H])([H])[H]
- methyl acetate (MNXM61829; chebi:77700), C3H6O2, charge 0, SMILES COC(C)=O
- H2O (WATER; mnx:WATER), H2O, charge 0, SMILES [H]O[H]
EC numbers: 3.1.1.114 (methyl acetate hydrolase); 3.1.1.M3

The same reaction in each source database:
- KEGG R10705 (methyl acetate acetohydrolase): Methyl acetate + H2O <=> Acetate + Methanol
- MetaCyc RXN-17572: methyl acetate + H2O => acetate + methanol + H+
- Rhea 60440: methyl acetate + H2O = methanol + acetate + H(+)
- ModelSEED rxn40444 (methyl-acetate acetylhydrolase): H2O + Devoton = Acetate + H+ + Methanol
